# superpathway of polyamine biosynthesis I (POLYAMSYN-PWY)

Organism: Pseudomonas aeruginosa PAO1
Source: PAMDB

## Proteins
3-guanidinopropionase proclavaminic acid amidino hydrolase, PAH; proclavaminate amidino hydrolase; AUH; agmatine ureohydrolase (gpuA, PA0288); Spermidine synthase (speE, PA1687); S-adenosylmethionine decarboxylase proenzyme (speD, PA0654); Biosynthetic arginine decarboxylase (speA, PA4839); guanidinobutyrase agmatinase, agmatine ureohydrolase, AUH, proclavaminate amidino hydrolase, proclavaminic acid amidino hydrolase, PAH; 4-guanidinobutanoate amidinohydrolase (gbuA, PA1421); Ornithine decarboxylase, constitutive (speC, PA4519)

## Metabolites
Hydrogen ion; Water; Carbon dioxide; Urea; putrescine; spermidine; agmatine; L-ornithine; L-arginine; 5'-Methylthioadenosine; Decarboxy-SAM; S-Adenosylmethionine